Organism: Homo sapiens
Category: Drug Action

Compounds and other labels in the diagram:
Misoprostol

Pathway: Misoprostol Drug Metabolism Action Pathway (PW145029)